MNXR193206: reaction in the MetaNetX namespace

Reaction: a 5-methyltetrahydrofolate + cob(I)alamin-[methionine synthase] = a tetrahydrofolate + methylcob(III)alamin-[methionine synthase]
Not balanced or not checked.

The same reaction in each source database:
- MetaCyc RXN-21539: a 5-methyltetrahydrofolate + cob(I)alamin-[methionine synthase] + H+ => a tetrahydrofolate + methylcob(III)alamin-[methionine synthase]
